TTLL2
Organism: Homo sapiens
Identifier: Q9BWV7
Protein name: Probable tubulin polyglutamylase TTLL2

Regulation collected from pathway and interaction resources:
E2F4 (Transcription factor E2F4) regulates transcription of TTLL2 [HTRIdb; PMID 17531812]

Intercellular roles and location: intracellular